MSI2: pathway-derived functional interactions
Reactome functional interaction network. Organism: Homo sapiens.

- MSI2 is functionally linked, without direction, to [same complex, shared input] RHOBTB2.